Possible Homo sapiens genes, matched automatically to the figure's text: TNF, FADD, TRAF2, APAF1, NLRP3, LPCAT3, GPX4, GSDMB, DLAT, LIAS, ZBP1, FES

Caption: Molecular mechanisms and crosstalk among five cell death modalities: Apoptosis, Necroptosis, Pyroptosis, Ferroptosis, and Cuproptosis. (A) Apoptosis is a programmed form of cell death executed by activating intrinsic (mitochondrial pathway) and extrinsic (death receptor pathway) signaling pathways. These pathways ultimately activate caspases, enzymes that degrade key proteins within the cell, leading to orderly cellular disassembly and death. (B) Necroptosis is a controlled form of necrosis, considered an alternative to apoptosis, particularly when apoptotic pathways are inhibited. It is facilitated by activating specific signaling proteins, such as RIPK1, RIPK3, and MLKL, promoting cell membrane rupture and subsequent leakage of cellular contents. (C) Pyroptosis is a form of cell death dependent on inflammasomes and caspases (such as Caspase-1, Caspase-4, Caspase-5, Caspase-11). This form of death involves gaseous swelling, ultimately leading to cell membrane rupture and the release of inflammatory mediators like IL-1β and IL-18.(D) Ferroptosis is a form of cell death driven by iron-dependent oxidative stress. Its hallmark is the accumulation of lipid peroxidation within the cell, primarily caused by uncontrolled iron-catalyzed reactions, leading to the loss of cell membrane integrity. (E) Cuproptosis is a form of cell death induced by copper. Copper ions directly interact with multiple mitochondrial fatty acid dehydrogenases, leading to protein aggregation and inactivation, thereby impairing mitochondrial function, and resulting in cell death. Caspase-6 plays a critical crosstalk role in PANoptosis, mutually activating with caspase-3/7 and cleaving downstream caspase-8 to promote apoptosis. It also facilitates apoptosis by cleaving RIPK1 and promotes necroptosis through interaction with RIPK3. Additionally, caspase-6 triggers the activation of the NLRP3 inflammasome mediated by ZBP1, regulating pyroptosis. Caspase-8 directly cleaves GSDMD to induce pyroptotic cell death, while caspase-9 promotes extrinsic apoptosis. GSDMD acts as an executor of multiple cell death pathways; ROS are implicated in triggering both ferroptosis and pyroptosis; Iron overload, a critical driver of ferroptosis, facilitates the opening of the mitochondrial permeability transition pore (MPTP), intensifying RIP1 phosphorylation and leading to necroptosis
Paper: Targeting regulated cell death: Apoptosis, necroptosis, pyroptosis, ferroptosis, and cuproptosis in anticancer immunity. Ziyu Guo, et al. J Transl Int Med. 2025 Mar 19;13(1). PMC11921819, F1
Pathway figure: Molecular mechanisms and crosstalk among five cell death modalities: Apoptosis, Necroptosis, Pyroptosis, Ferroptosis, and Cuproptosis
